Tyrosine phosphatase
Organism: Homo sapiens
Source: Adhesome, mainclass

Members (9):
PTPN1, PTPN11, PTPN12, PTPN2, PTPN6, PTPRA, PTPRF, PTPRH, PTPRO